Possible Homo sapiens genes, matched automatically to the figure's text: WNT5B, WNT3A, GDF1, BMP3, BMP4, BMP5, BMP15, BMP7, BMP8B, GDF5, GDF2, WNT9A, WNT9B, WNT10A, WNT16, WNT2, BMP10, BMP8A, GDF6, BMP6, WNT8B, WNT10B, WNT11, WNT2B, GDF3, WNT4, GDF7, WNT7A, BMP1, BMP2, WNT6, WNT1, WNT5A, WNT7B, WNT8A, WNT3

Caption: Early neurogenesis in cnidarians and basal bilaterians. In boxes (A)-(F), key events of early neurogenesis are depicted in a schematic, uniform manner for six different animal clades. Represented in the upper panel of each box is a “thumbnail” of an embryo of the corresponding clade at the onset of neurogenesis (side view; anterior to the left, dorsal up). Territories with neurogenic potential are outlined in blue. Role of BMP/BMP antagonist and Wnt signaling pathway, if present, is indicated by vertical and horizontal arrows at top right corner of upper panel. Arrows point in direction of decreasing activity (i.e., away from source) of these morphogens. Numbers in grids (ABCD) at top left capture the elements of early neurogenesis, as shown and explained in text section 1 and . Drawings in lower panels of each box show schematic cross sections of embryos at sequential stages of development, capturing spatial characteristics and proliferatory behavior of neural progenitors. The drawings use the color code introduced in and . As an example, box (A) represents early neurogenesis in the cnidarian Nematostella. The Nematostella embryo shows generalized neurogenic potential all over the ectoderm (# 1 in grid A; colored blue in upper section). Neural cells are scattered stochastically over ectoderm (# 1 in grid B). Ectodermal cells form neural precursors (orange in upper section; #1 in grid C) and differentiate as epithelial, sensory neurons or delaminate to become ganglion cells (both red in bottom section). Ectoderm also contains dividing neural progenitors (# 2 in grid C; purple color in upper section). Based on published reports () progenitors appear to divide in ectoderm (bracketed # 1 in grid D). Bracketing of numbers generally indicates that the implied aspect of neurogenesis is the most likely scenario, based on published data, but needs further confirmation. Bracketing of “BMP” indicates that morphogen is present but excerts no effect on neural organization. The sign “1>2” in grid A and “1>4” in grid D of box (F) signify that during an early embryonic phase of hemichordate neurogenesis, a generalized neurogenic ectoderm gives rise to neural precursors forming a nerve net; this is followed in the later embryo by a phase where the dorsal ectoderm invaginates as the dorsal neural cord, and the ventral ectoderm also gives rise to a ventral cord of higher neuronal density. Phylogenetic relationships between clades, in this and the following figures, are indicated by thick grey lines/arrows connecting the corresponding boxes. The remainder of the clades shown in this figure [(B)-(F)] and the following figures are composed in the manner explained for (A)
Paper: The Evolution of Early Neurogenesis. Volker Hartenstein, et al. Dev Cell. 2015 Feb 23;32(4):390-407. PMC5987553, Figure 2
Pathway figure: Early neurogenesis in cnidarians and basal bilaterians
